S-2-Haloacids (cpd28123) in ModelSEED biochemistry

formula C2H2O2R2, charge 0; SMILES *C(*)C(=O)O

Synonyms: an (S)-2-haloacid; an (S)-2-halocarboxylate

MetaCyc S-2-Haloacids

Consumed in:
- H2O + S-2-Haloacids <=> Halides + R-2-Hydroxyacids (rxn17387, EC 3.8.1.10)
- H2O + S-2-Haloacids <=> Halides + S-2-Hydroxyacids1 (rxn18914, EC 3.8.1.11)
- H2O + S-2-Haloacids <=> H+ + Halide + (R)-2-Hydroxyacid (rxn42567, EC 3.8.1.10)
- H2O + S-2-Haloacids <=> H+ + Halide + S-2-Hydroxyacids1 (rxn43682)